Candidate Homo sapiens genes, from OCR of the figure and alias matching: CTNNB1, JAK1, SRC, STAT1, STAT3, SMAD4

Caption: Intracellular pathways of selected pro-fibrotic molecules. Schematic intracellular pathways of various intracellular mediators of fibrosis, including Wnt, PDGF, VEGF, and FGF. Wnt promotes inhibition of proteosomal degradation of β Catenin, whereas PDGF, VEGF, and FGF are tyrosine kinases receptors that phosphorylate multiple intracellular mediators to promote a pro-fibrotic cellular state
Paper: Role of Growth Factors in the Pathogenesis of Systemic-Sclerosis-Associated Fibrosis. Fabian A. Mendoza, et al. Int J Mol Sci. 2025 Oct;26(19). PMC12525005, F3
Pathway figure: Intracellular pathways of selected pro-fibrotic molecules
